Organism: Homo sapiens

Regulation collected from pathway and interaction resources:
1. Binding partners, no direction known: BNIP3L [HuRI, IntAct; PMID 21516116, 25416956, 32296183]

Intercellular roles and location: transmembrane, transmembrane predicted

Target: SMCO4
Identifier: Q9NRQ5
Protein name: Single-pass membrane and coiled-coil domain-containing protein 4